UMP synthesis pathway in P
Uracil influences quorum sensing and biofilm formation in Pseudomonas aeruginosa and fluorouracil is an antagonist. Akihiro Ueda, et al. Microb Biotechnol. 2009 Jan;2(1):62-74. PMC3815422, F1

UMP synthesis pathway in P. aeruginosa PA14 (). Abbreviations are CarA for the carbamoylphosphate synthetase large subunit, CarB for the carbamoylphosphate synthetase small subunit, PyrB for aspartate carbamoyltransferase, PyrC for dihydroorotase, PyrD for dihydroorotate dehydrogenase, PyrE for orotate phosphoribosyl‐transferase, PyrF for orotidine‐5′‐phosphate decarboxylase, PyrH for uridylate kinase, Udk for uridylate diphosphate kinase, UshA for bifunctional UDP‐sugar hydrolase and 5′‐nucleotidase, SurE for stationary‐phase survival protein and Upp for uracil phosphoribosyltransferase.
